ModelSEED model template for mycobacteria. Each reaction is followed by the functional roles that bring it into a model.

H2O + Cylamic acid <=> Sulfate + Cyclohexanamine (rxn01866; conditional)
H2O + O2 + Cyclohexanamine <=> NH3 + H2O2 + Cyclohexanone (rxn01600; conditional)
NADH + H+ + Cyclohexanone <=> NAD + Hexalin (rxn01597; conditional)
  requires: cyclohexanol dehydrogenase (EC 1.1.1.245) OR aryl-alcohol dehydrogenase (EC 1.1.1.90)
NAD + trans-1,2-Cyclohexanediol <=> NADH + H+ + 2-Hydroxycyclohexan-1-one (rxn02348; conditional)
  requires: cyclohexane-1,2-diol dehydrogenase (EC 1.1.1.174)
NAD + 2-Hydroxycyclohexan-1-one <=> NADH + H+ + Cyclohexan-1,2-dione (rxn02347; conditional)
  requires: cyclohexane-1,2-diol dehydrogenase (EC 1.1.1.174)
H+ + 6-Oxohexanoate <=> H2O + Cyclohexan-1,2-dione (rxn03456; conditional)
H2O + epsilon-Caprolactam <=> Epsilcapramine (rxn03657; conditional)
2-Oxoglutarate + Epsilcapramine <=> L-Glutamate + 6-Oxohexanoate (rxn03797; conditional)
H2O + NADP + 6-Oxohexanoate <=> NADPH + 2 H+ + Adipate (rxn03455; conditional)
  requires: 6-oxohexanoate dehydrogenase (EC 1.2.1.63)
ATP + CoA + Adipate <=> PPi + AMP + Adipyl-CoA (rxn04753; conditional)
N-Cyclohexylformamide <=> H2O + Cyclohexyl isocyanide (rxn04023; conditional)
NAD + cis-Cyclohexane-1,2-diol <=> NADH + H+ + 2-Hydroxycyclohexan-1-one (rxn04471; conditional)
  requires: cyclohexane-1,2-diol dehydrogenase (EC 1.1.1.174)
NADPH + O2 + H+ + 2-Hydroxycyclohexan-1-one <=> H2O + NADP + 1-Oxa-2-oxo-3-hydroxycycloheptane (rxn04472; conditional)
H2O + N-Cyclohexylformamide <=> Formate + Cyclohexanamine (rxn04749; conditional)
FAD + Adipyl-CoA <=> FADH2 + 5-Carboxy-2-pentenoyl-CoA (rxn04752; conditional)
NADH + O2 + H+ + Cyclohexane <=> H2O + NAD + Hexalin (rxn04754; conditional)
NADPH + O2 + H+ + Cyclohexanone <=> H2O + NADP + 2-Oxepanone (rxn01598; conditional)
H2O + 2-Oxepanone <=> H+ + 6-Hydroxyhexanoate (rxn02663; conditional)
NADP + 6-Hydroxyhexanoate <=> NADPH + H+ + 6-Oxohexanoate (rxn03546; conditional)
  requires: alcohol dehydrogenase (NADP+) (EC 1.1.1.2)
NAD + 6-Hydroxyhexanoate <=> NADH + H+ + 6-Oxohexanoate (rxn03595; conditional)
  requires: 6-hydroxyhexanoate dehydrogenase (EC 1.1.1.258)

The pathway above is Caprolactam degradation.